Sim1 (MGI:MGI:98306)
Organism: Mus musculus
Type: Gene Ontology causal activity model

Annotated activities:
- Sim1 acts causally upstream of or within regulation of DNA-templated transcription [PMID 11782478]
- Sim1 has protein binding; input Arnt2 [PMID 27782878]
Other statements:
- Sim1 (located in nucleus) [PMID 11782478]